Reaction: 2 NADH (MNXM10) + linalool (MNXM1483) + 2 H(+) (MNXM1) + 2 O2 (MNXM735438) = (6E)-8-oxolinalool (MNXM3401) + 2 NAD(+) (MNXM8) + 3 H2O (WATER)
Mass and charge balanced.
Compounds:
- NADH (MNXM10; chebi:57945), C21H27N7O14P2, charge -2, SMILES NC(=O)C1=CN([C@@H]2O[C@H](COP(=O)([O-])OP(=O)([O-])OC[C@H]3O[C@@H](N4C=NC5=C4N=CN=C5N)[C@H](O)[C@@H]3O)[C@@H](O)[C@H]2O)C=CC1
- linalool (MNXM1483; chebi:17580), C10H18O, charge 0, SMILES C=CC(C)(O)CCC=C(C)C
- H(+) (MNXM1; mnx:PROTON), H, charge 1, SMILES [H+]
- O2 (MNXM735438; chebi:15379), O2, charge 0, SMILES O=O
- (6E)-8-oxolinalool (MNXM3401; chebi:64259), C10H16O2, charge 0, SMILES C=CC(C)(O)CC/C=C(\C)C=O
- NAD(+) (MNXM8; chebi:57540), C21H26N7O14P2, charge -1, SMILES NC(=O)C1=CC=C[N+]([C@@H]2O[C@H](COP(=O)([O-])OP(=O)([O-])OC[C@H]3O[C@@H](N4C=NC5=C4N=CN=C5N)[C@H](O)[C@@H]3O)[C@@H](O)[C@H]2O)=C1
- H2O (WATER; mnx:WATER), H2O, charge 0, SMILES [H]O[H]

The same reaction in each source database:
- ModelSEED: 2 NADH + 2 O2 + 2 H+ + Linalool = 3 H2O + 2 NAD + (6E)-8-Oxolinalool
- ModelSEED: 2 NADH + 2 O2 + 2 H+ + Linalools = 3 H2O + 2 NAD + (6E)-8-Oxolinalool

Names: linalool,NADH:oxygen oxidoreductase (8-hydroxylating); R09925; linalool 8-monooxygenase; RXN-12967.c
EC numbers: 1.14.13.151 (Transferred entry: 1.14.14.84)
Source identifiers: ModelSEED rxn16763, ModelSEED rxn23279
MetaNetX MNXR173871
